Reaction: L-Alanyl-tRNA(Ala) + UDP-N-acetylmuramoyl-L-alanyl-D-glutamyl-L-lysyl-D-alanyl-D-alanine <-> tRNA + UDP-N-acetylmuramoyl-L-alanyl-D-glutamyl-N6-(L-alanyl)-L-lysyl-D-alanyl-D-alanine (SABIO-RK)
KEGG Reaction: R04613